Reaction: diphosphate (MNXM11) + Carbon (MNXM16525) + AMP (MNXM728294) = ATP (MNXM3) + hexadecatrienoate (MNXM56349) + CoA (MNXM727276)
Not balanced or not checked.
Compounds:
- diphosphate (MNXM11; chebi:33019), HO7P2, charge -3, SMILES [H]OP(=O)([O-])OP(=O)([O-])[O-]
- Carbon (MNXM16525; keggC:C06265)
- AMP (MNXM728294; chebi:456215), C10H12N5O7P, charge -2, SMILES NC1=NC=NC2=C1N=CN2[C@@H]1O[C@H](COP(=O)([O-])[O-])[C@@H](O)[C@H]1O
- ATP (MNXM3; chebi:30616), C10H12N5O13P3, charge -4, SMILES NC1=NC=NC2=C1N=CN2[C@@H]1O[C@H](COP(=O)([O-])OP(=O)([O-])OP(=O)([O-])[O-])[C@@H](O)[C@H]1O
- hexadecatrienoate (MNXM56349; chebi:90582), CO2*, charge -1, SMILES [*]C(=O)[O-]
- CoA (MNXM727276; chebi:57287), C21H32N7O16P3S, charge -4, SMILES CC(C)(COP(=O)([O-])OP(=O)([O-])OC[C@H]1O[C@@H](N2C=NC3=C2N=CN=C3N)[C@H](O)[C@@H]1OP(=O)([O-])[O-])[C@@H](O)C(=O)NCCC(=O)NCCS

The same reaction in each source database:
- ModelSEED: ATP + CoA + Hexadecatrienoic Acid = PPi + AMP + C

Names: Acyl-CoA Synthetase; JM_Cre_206; long-chain-fatty-acid--CoA ligase
EC numbers: 6.2.1.3 (long-chain-fatty-acid--CoA ligase)
Source identifiers: ModelSEED rxn33915
MetaNetX MNXR180426
